13-deoxydaunorubicin,NADPH:oxygen oxidoreductase (13-hydroxylating)
KEGG reaction R06688

[Equation]
13-Deoxydaunorubicin + NADPH + H+ + Oxygen <=> 13-Dihydrodaunorubicin + NADP+ + H2O

[Compounds]
* H2O (C00001, H2O)
* NADPH (C00005, C21H30N7O17P3)
* NADP+ (C00006, C21H29N7O17P3)
* Oxygen (C00007, O2)
* H+ (C00080, H)
* 13-Deoxydaunorubicin (C12429, C27H31NO9)
* 13-Dihydrodaunorubicin (C12430, C27H31NO10)

[Substrate-product pairs]
* NADPH / NADP+ (RC00001)
* 13-Deoxydaunorubicin / 13-Dihydrodaunorubicin (RC01674)

[Pathways]
* Biosynthesis of type II polyketide products (map01057)
* Biosynthesis of secondary metabolites (map01110)

[Enzymes]
* 13-deoxydaunorubicin hydroxylase (EC 1.14.13.181)

[Orthologs]
* 13-deoxydaunorubicin hydroxylase (doxA, CYP129A, K15955)

[Cross-references]
* RHEA: 37854
